Category: VEGF signaling pathway
Organism: Homo sapiens
Source: CPAD, pathway category

Members (7):
AGO2, CXCL1, KIF26B, MACC1, MYLK, NHERF1, RABGEF1